One subsystem of Thomas2014 - The effect of aspirin resistance on platelet metabolism (constraint-based modelling) (BioModels MODEL1401290000), a genome-scale metabolic model of an unnamed organism: 15 reactions and 13 genes.

1. Arachidonate 12-lipoxygenase
   arachidonic acid cytosol + O2 cytosol → 12-Hydroperoxyeicosa-5,8,10,14-tetraenoate cytosol  (cytosol)
   Genes: 239

2. Arachidonate 15-lipoxygenase, EC 1.13.11.33
   arachidonic acid cytosol + O2 cytosol → 15-Hydroperoxyeicosatetraenoic acid cytosol  (cytosol)
   Genes: 246 or 247

3. Arachidonate 5-lipoxygenase, EC 1.13.11.34
   arachidonic acid cytosol + O2 cytosol → 5-Hydroperoxy-6-trans-8,11,14-cis-eicosatetraenoate cytosol  (cytosol)
   Genes: 240

4. Arachidonate 5-lipoxygenase, EC 1.13.11.34
   5-Hydroperoxy-6-trans-8,11,14-cis-eicosatetraenoate cytosol → Leukotriene A4 cytosol + H2O cytosol  (cytosol)
   Genes: 240

5. Leukotriene C4 synthase, EC 4.4.1.20
   Leukotriene A4 ER + Reduced glutathione ER → Leukotriene C4 ER  (endoplasmic reticulum)
   Genes: 4056 or 4258 or 4259

6. Gamma-glutamyltransferase 5, EC 3.4.19.14
   H2O ER + Leukotriene C4 ER ⇌ Leukotriene D4 ER + L-Glutamate ER  (endoplasmic reticulum)
   Genes: 2687

7. Leukotriene D4 dipeptidase, EC 3.4.14.6
   H2O cytosol + Leukotriene D4 cytosol ⇌ Glycine cytosol + leukotriene E4 cytosol  (cytosol)

8. Gamma-glutamyltransferase, EC 2.3.2.-
   L-Glutamate cytosol + leukotriene E4 cytosol ⇌ H2O cytosol + leukotriene F4 cytosol  (cytosol)

9. Prostaglandin G/H synthase
   2 O2 cytosol + arachidonic acid cytosol + H+ cytosol + Nicotinamide adenine dinucleotide phosphate - reduced cytosol → Nicotinamide adenine dinucleotide phosphate cytosol + H2O cytosol + Prostaglandin H2 cytosol  (cytosol)
   Genes: 5742 or 5743

10. Prostaglandin-H2 D-isomerase [Precursor], EC 5.3.99.2
   Prostaglandin H2 cytosol ⇌ Prostaglandin D2 cytosol  (cytosol)
   Genes: 5730 or 27306

11. Prostaglandin G/H synthase (Cyclooxygenase)
   H+ cytosol + arachidonic acid cytosol + 2 O2 cytosol → prostaglandin G2 cytosol  (cytosol)
   Genes: 5742 or 5743

12. Prostaglandin G/H synthase (peroxidase)
   Nicotinamide adenine dinucleotide phosphate - reduced cytosol + prostaglandin G2 cytosol → H2O cytosol + Prostaglandin H2 cytosol + Nicotinamide adenine dinucleotide phosphate cytosol  (cytosol)
   Genes: 5742 or 5743

13. Prostaglandin G/H synthase
   2 O2 ER + arachidonic acid ER + H+ ER + Nicotinamide adenine dinucleotide phosphate - reduced ER → H2O ER + Nicotinamide adenine dinucleotide phosphate ER + Prostaglandin H2 ER  (endoplasmic reticulum)
   Genes: 5742 or 5743

14. Thromboxane-A synthase, EC 5.3.99.5
   Prostaglandin H2 ER → Thromboxane A2 ER  (endoplasmic reticulum)
   Genes: 6916

15. Thromboxane-B synthase
   Thromboxane A2 cytosol + H+ cytosol + H2O cytosol → Thromboxane B2 cytosol  (cytosol)

Subsystem: Eicosanoid Metabolism